Ortholog: mitosis inducer protein kinase Cdr1
KEGG ortholog K18680
Symbol: CDR1
EC: 2.7.11.1

## Pathways
  Cell cycle - yeast (map04111)

## Functional classification
  KEGG Orthology (KO) > Brite Hierarchies > Protein families: metabolism > Protein kinases
  Enzymes > 2. Transferases > 2.7  Transferring phosphorus-containing groups > 2.7.11  Protein-serine/threonine kinases > 2.7.11.1  non-specific serine/threonine protein kinase
  Protein kinases > Serine/threonine kinases: CAMK group > CAMKL family

## Genes in model organisms
  Schizosaccharomyces pombe (fission yeast): cdr1

## Cross-references
  COG: COG0515

## References
  Feilotter H et al. Genetic and molecular analysis of cdr1/nim1 in Schizosaccharomyces pombe. Genetics 127:309-18 (1991) PMID:2004705
